Reaction: NAD+ + H2O + Acrolein <-> NADH + H+ + Acrylate (SABIO-RK)

Homo sapiens: aldehyde dehydrogenase (NAD+) (EC 1.2.1.3), ALDH2 (P05091). Source: Human aldehyde dehydrogenase. Activity with aldehyde metabolites of monoamines, diamines, and polyamines (PMID 2071588).
  - H2O + Acrolein + NAD+ => NADH + Acrylate + H+; tissue liver; rate law Michaelis-Menten; pH 9, 25 °C; Km(Acrolein) 1.5e-06 M, concentration(Acrolein) 0 to 1e-05 M, concentration(NAD+) 0.0005 M, kcat 3.833e-06 mol s^-1 g^-1, kcat/Km(Acrolein) 2.5 l g^-1 s^-1
Homo sapiens: aldehyde dehydrogenase (NAD+) (EC 1.2.1.3), ALDH9A1 (P49189). Source: Human aldehyde dehydrogenase. Activity with aldehyde metabolites of monoamines, diamines, and polyamines (PMID 2071588).
  - H2O + NAD+ + Acrolein => Acrylate + NADH + H+; tissue liver; rate law Michaelis-Menten; pH 7, 25 °C; concentration(Acrolein) 0 to 1e-05 M, concentration(NAD+) 0.0005 M, kcat/Km(Acrolein) 1.333 l g^-1 s^-1, Km(Acrolein) 4.9e-06 ± 2.5e-06 M, kcat 6.333e-06 ± 1e-06 mol s^-1 g^-1